One subsystem of OptFlux repository model AraGEM, a genome-scale metabolic model of Arabidopsis thaliana: 11 reactions and 26 genes.

- Isocitrate + NADP+ <=> 2-Oxoglutarate_m + CO2_m + NADPH + H+_m in the mitochondrion. isocitrate dehydrogenase [NADP+], putative mitochondrial (EC 1.1.1.42), encoded by ICDH or cICDH or AT5G14590.
- Reduced ferredoxin + Succinyl-CoA + CO2_m => Oxidized ferredoxin + 2-Oxoglutarate_m + CoA_m in the mitochondrion. 2-oxoglutarate synthase (EC 1.2.7.3), no gene assigned.
- (S)-Malate_m + NAD+ <=> Oxaloacetate_m + NADH + H+_m in the mitochondrion. malate dehydrogenase [NAD], mitochondrial (EC 1.1.1.37), encoded by c-NAD-MDH1 or mMDH1 or PMDH1 or mMDH2 or MDH or PMDH2 or c-NAD-MDH2 or c-NAD-MDH3 or AT5G58330.
- (S)-Malate_c + NAD+ <=> Oxaloacetate_c + NADH + H+_c in the cytosol. malate dehydrogenase, cytosolic, putative (EC 1.1.1.37), encoded by c-NAD-MDH1 or mMDH1 or PMDH1 or mMDH2 or MDH or PMDH2 or c-NAD-MDH2 or c-NAD-MDH3 or AT5G58330.
- Orthophosphate_c + Oxaloacetate_c <=> H2O_c + Phosphoenolpyruvate_c + CO2_c in the cytosol. phosphoenolpyruvate carboxylase, putative / PEP carboxylase, putative (PPC1) (EC 4.1.1.31), encoded by PPC1 or PPC4 or PPC2 or PPC3.
- (S)-Malate_x + NAD+_x <=> Oxaloacetate_x + NADH_x + H+_x in the peroxisome. malate dehydrogenase, glyoxysomal, putative (EC 1.1.1.37), encoded by c-NAD-MDH1 or mMDH1 or PMDH1 or mMDH2 or MDH or PMDH2 or c-NAD-MDH2 or c-NAD-MDH3 or AT5G58330.
- (S)-Malate_p + NAD+ <=> Oxaloacetate_p + NADH + H+_p in the plastid. malate dehydrogenase [NAD], chloroplast (MDH) (EC 1.1.1.37), encoded by c-NAD-MDH1 or mMDH1 or PMDH1 or mMDH2 or MDH or PMDH2 or c-NAD-MDH2 or c-NAD-MDH3 or AT5G58330.
- ATP_c + Citrate_c + CoA_c => ADP_c + Orthophosphate_c + Acetyl-CoA + Oxaloacetate_c in the cytosol. ATP-citrate synthase, putative / ATP-citrate (pro-S-)-lyase, putative / citrate cleavage enzyme, putative (EC 2.3.3.8), encoded by ACLA-3 or ACLA-1 or ACLA-2 or ACLB-1 or ACLB-2.
- (S)-Malate_m <=> Fumarate + H2O_m in the mitochondrion. fumarate hydratase, putative / fumarase, putative (EC 4.2.1.2), encoded by FUM1 or FUM2.
- Citrate_x <=> cis-Aconitate + H2O_x in the peroxisome. aconitate hydratase, cytoplasmic, putative / citrate hydro-lyase/aconitase, putative (EC 4.2.1.4), no gene assigned.
- cis-Aconitate + H2O_x <=> Isocitrate_x in the peroxisome. aconitate hydratase, cytoplasmic, putative / citrate hydro-lyase/aconitase, putative (EC 4.2.1.3), encoded by ACO3 or ACO2 or ACO1.

Genes: ICDH, cICDH, AT5G14590, c-NAD-MDH1, mMDH1, PMDH1, mMDH2, MDH, PMDH2, c-NAD-MDH2, c-NAD-MDH3, AT5G58330, PPC1, PPC4, PPC2, PPC3, ACLA-3, ACLA-1, ACLA-2, ACLB-1, ACLB-2, FUM1, FUM2, ACO3, ACO2, ACO1

Subsystem: Reductive carboxylate cycle (CO2 fixation)